EC 3.4.21.62: Subtilisin (BRENDA) (part 11 of 11)
Reaction: Hydrolysis of proteins with broad specificity for peptide bonds, and a preference for a large uncharged residue in P1. Hydrolyses peptide amides

Protein in Dichelobacter nodosus VCS1703A: bprV (A5EVD0), aprV2 (A5EXI3) (bprV (A5EVD0): BprV; aprV2 (A5EXI3): AprV2) [Wong 2010]
Substrates and products in Dichelobacter nodosus VCS1703A: N-methoxysuccinyl-Ala-Ala-Pro-Val-p-nitroanilide + H2O -> N-methoxysuccinyl-Ala-Ala-Pro-Val + p-nitroaniline [Wong 2010]

Protein in Streptococcus suis P1/7: studied in [Bonifait 2010]
Substrates and products in Streptococcus suis P1/7: contains the catalytic triad characteristic of subtilisin family proteinases: motif I (Asp200), motif II (His239), and motif III (Ser568). Has the Gram-positive cell wall anchoring motif (Leu-Pro-X-Thr-Gly) at the carboxy-terminus, which is followed by a hydrophobic domain [Bonifait 2010]

Protein in Arabidopsis thaliana Col-0: SBT1.9 (Q9FHA4) [Li 2015]
Substrates and products in Arabidopsis thaliana Col-0: azocasein + H2O -> ? [Li 2015]

Protein in Shewanella frigidimarina DSM 16509 / Shewanella frigidimarina JCM 14208: A0A0B6XK99 [Qoura 2015]
Substrates and products in Shewanella frigidimarina DSM 16509 / Shewanella frigidimarina JCM 14208: casein + H2O -> ? [Qoura 2015]

Protein in Bacillus subtilis DY: studied in [Nedkov 1985, Betzel 1993, Genov 1982, Ricchelli 1982]

Protein in Bacillus sp. (in: Bacteria) 1168 / Bacillus subtilis 1168: studied in [Stahl 1984]

Protein in Alkalihalobacillus alcalophilus Opticlean: Opticlean [Sobek 1990]

Protein in Bacillus subtilis DB104: harboring the subtilisin gene ligated into plasmid pUB110 [Eder 1993]

Protein in Bacillus sp. (in: Bacteria) TA41: antarctic psychrophilic Bacillus [Davail 1994]

Protein in Bacillus sp. (in: Bacteria) DJ-1: studied in [Choi 2005]

Protein in Bacillus subtilis TA41: studied in [Almog 2008]

Protein in Alkalihalobacillus gibsonii DSM 14391: studied in [Jakob 2013]

Protein in Trichoderma harzianum ACCC30371: S5S2B8 (gene ThSS45) [Fan 2014]

Protein in Plasmodium berghei ANKA: PIMMS2 (A0A509AKI1) [Armistead 2018]

References:
[Nedkov 1985] Nedkov, P.; Oberthur, W.; Braunitzer, G. Determination of the complete amino-acid sequence of subtilisin DY and its comparison with the primary structures of the subtilisins BPN, Carlsberg and amylosacchariticus (1985), Biol. Chem. Hoppe-Seyler, 366, 421-430.
[Stahl 1984] Stahl, M.L.; Ferrari, E. Replacement of the Bacillus subtilis subtilisin structural gene with an In vitro-derived deletion mutation (1984), J. Bacteriol., 158, 411-418.
[Sobek 1990] Sobek, H.; Hecht, H.J.; Hofmann, B.; Aehle, W.; Schomburg, D. Crystal structure of an alkaline protease from Bacillus alcalophilus at 2.4 A resolution (1990), FEBS Lett., 274, 57-60.
[Eder 1993] Eder, J.; Rheinnecker, M.; Fersht, A.R. Folding of subtilisin BPN: characterization of a folding intermediate (1993), Biochemistry, 32, 18-26.
[Betzel 1993] Betzel, C.; Visanji, M.; Eschenburg, S.; Wilson, K.S.; Peters, K.; Fittkau, S.; Singh, T.P.; Genov, N. Crystallization and preliminary X-ray analysis of subtilisin DY, a natural mutant of subtilisin Carlsberg (1993), Arch. Biochem. Biophys., 302, 499-502.
[Genov 1982] Genov, N.; Shopova, M.; Boteva, R.; Jori, G.; Ricchelli, F. Chemical, photochemical and spectroscopic characterization of an alkaline proteinase from Bacillus subtilis variant DY (1982), Biochem. J., 207, 193-200.
[Ricchelli 1982] Ricchelli, F.; Jori, G.; Filippi, B.; Boteva, R.; Shopova, M.; Genov, N. Effects of pH and urea on the conformational properties of subtilisin DY (1982), Biochem. J., 207, 201-205.
[Davail 1994] Davail, S.; Feller, G.; Narinx, E.; Gerday, C. Cold adaptation of proteins. Purification, characterization, and sequence of the heat-labile subtilisin from the antarctic psychrophile Bacillus TA41 (1994), J. Biol. Chem., 269, 17448-17453.
[Choi 2005] Choi, N.; Ju, S.; Lee, T.Y.; Yoon, K.; Chang, K.; Maeng, P.J.; Kim, S. Miniscale identification and characterization of subtilisins from Bacillus sp. strains (2005), J. Microbiol. Biotechnol., 15, 537-543.
[Almog 2008] Almog, O.; Kogan, A.; de Leeuw, M.; Gdalevsky, G.Y.; Cohen-Luria, R.; Parola, A.H. Structural insights into cold inactivation of tryptophanase and cold adaptation degrees of subtilisin S41: Minireview (2008), Biopolymers, 89, 354-359.
[Wong 2010] Wong, W.; Kennan, R.M.; Rosado, C.J.; Rood, J.I.; Whisstock, J.C.; Porter, C.J. Crystallization of the virulent and benign subtilisin-like proteases from the ovine footrot pathogen Dichelobacter nodosus (2010), Acta Crystallogr. Sect. F, 66, 289-293.
[Bonifait 2010] Bonifait, L.; de la Cruz Dominguez-Punaro, M.; Vaillancourt, K.; Bart, C.; Slater, J.; Frenette, M.; Gottschalk, M.; Grenier, D. The cell envelope subtilisin-like proteinase is a virulence determinant for Streptococcus suis (2010), BMC Microbiol., 10, 42.
[Jakob 2013] Jakob, F.; Martinez, R.; Mandawe, J.; Hellmuth, H.; Siegert, P.; Maurer, K.H.; Schwaneberg, U. Surface charge engineering of a Bacillus gibsonii subtilisin protease (2013), Appl. Microbiol. Biotechnol., 97, 6793-6802.
[Fan 2014] Fan, H.; Liu, Z.; Zhang, R.; Wang, N.; Dou, K.; Mijiti, G.; Diao, G.; Wang, Z. Functional analysis of a subtilisin-like serine protease gene from biocontrol fungus Trichoderma harzianum (2014), J. Microbiol., 52, 129-138.
[Li 2015] Li, D.H.; Xi, H.; Yu, X.B.; Cai, Y.P. Molecular cloning and characterization of a subtilisin-like protease from Arabidopsis thaliana (2015), Genet. Mol. Res., 14, 16535-16545 .
[Qoura 2015] Qoura, F.; Kassab, E.; Reisse, S.; Antranikian, G.; Brueck, T. Characterization of a new, recombinant thermo-active subtilisin-like serine protease derived from Shewanella arctica (2015), J. Mol. Catal. B, 116, 16-23 .
[Armistead 2018] Armistead, J.S.; Jennison, C.; O'Neill, M.T.; Lopaticki, S.; Liehl, P.; Hanson, K.K.; Annoura, T.; Rajasekaran, P.; Erickson, S.M.; Tonkin, C.J.; Khan, S.M.; Mota, M.M.; Boddey, J.A. Plasmodium falciparum subtilisin-like ookinete protein SOPT plays an important and conserved role during ookinete infection of the Anopheles stephensi midgut (2018), Mol. Microbiol., 109, 458-473 .